Increase of microRNA-210, Decrease of Raptor Gene Expression and Alteration of Mammalian Target of Rapamycin Regulated Proteins following Mithramycin Treatment of Human Erythroid Cells
Increase of microRNA-210, Decrease of Raptor Gene Expression and Alteration of Mammalian Target of Rapamycin Regulated Proteins following Mithramycin Treatment of Human Erythroid Cells. Nicoletta Bianchi, et al. PLoS One. 2015;10(4):e0121567. PMC4388523, Fig 4

The samples analyzed were obtained respectively from untreated K562 cells (a) or K562 cells treated with MTH (30 nM) + anti-microRNA-210 (b), MTH (c), or MTH + anti-microRNA-588 (d) (p<0.05). The differential expression of microRNAs can be easily followed by a color-bar approach indicating low levels (green) and high levels (red) of mRNA content.

Possible Homo sapiens genes, matched automatically to the figure's text: ALAS1, FECH, UROD, ALAD, HMBS, ALAS2, UROS, CPOX, HBE1, HBA1, HBA2, HBZ
